Pathway figure: Revised biosynthetic pathway for formation of the disaccharide moiety of  BLM from d-mannose, its attachment, and carbamoylation
Paper: In Vivo Manipulation of the Bleomycin Biosynthetic Gene Cluster  in Streptomyces verticillus ATCC15003 Revealing New Insights into Its  Biosynthetic  Pathway. Ute Galm, et al. J Biol Chem. 2008 Oct 17;283(42):28236-28245. PMC2568937, F6

Caption: Revised biosynthetic pathway for formation of the disaccharide moiety of BLM from d-mannose, its attachment, and carbamoylation.
